Subunit: INHBA
Organism: Homo sapiens

Complexes listed under this subunit:
FSTL3 x4, INHBA x4 [PDB; PDB:3b4v]
INHBA x2, FST x2 [PDB; PDB:2b0u, PDB:2p6a]
INHBA x2 [PDB; PDB:2arv, PDB:9i5w, PDB:6y6o, PDB:6y6n, PDB:5hlz]
Inhibin_ligand_A: INHA, INHBA [CellChatDB, CellPhoneDB, Compleat, Guide2Pharma; PMID 7890768]
Activin_ligand_ab: INHBA, INHBB [CellChatDB, CellPhoneDB, Guide2Pharma, ICELLNET; PMID 8622651, 8721982]